AuNPs blocked IL-1Beta-induced cell activation
Designing inorganic nanomaterials for vaccines and immunotherapies. Krystina L. Hess, et al. Nano Today. ;27:73-98. PMC7156029, F3

AuNPs blocked IL-1β-induced cell activation. A) AuNPs inhibited the cellular inflammatory response by selectively blocking the IL-1β-dependent pathway. B) When THP-1 cells were treated with IL-1β and AuNPs, it was determined that the inhibition of TNF-α secretion was dependent on AuNP size. (*p < 0.01 vs control) Adapted with permission from [], copyright © 2013 WILEY‐ VCH Verlag GmbH & Co. KGaA, Weinheim.
